Organism: Ralstonia pickettii (Burkholderia pickettii)

Member: Phenol 2-monooxygenase, gene tbuD, UniProt Q01551, EC 1.14.13.7
  phenol + NADPH + O2 + H(+) = catechol + NADP(+) + H2O [RHEA:17061]
  Cofactors: FAD
  Location: Cytoplasm
  Function: Hydroxylates phenol to catechol. Also acts on cresols.

Pathway: phenol degradation (aromatic compound metabolism) in Ralstonia pickettii (Burkholderia pickettii).
